ADHFE1 (Homo sapiens): relations recorded in Comparative Toxicogenomics Database
This database curates links between chemicals and genes. Its gene-to-gene pairs are inferred by rule, often only because both genes are linked to the same chemical, so the cited papers may not show a direct effect.

ADHFE1 has its expression controlled by INS [PMID 28628672]; TGFB1 [PMID 30165855].
ADHFE1 is affected by 17beta-estradiol [PMID 22574217, 30165855, 31614463, 32145629]; 2,2',5,5'-tetrachlorobiphenyl [PMID 36804509]; 3-isobutyl-1-methyl-7H-xanthine [PMID 28628672]; 4,4'-sulfonyldiphenol [PMID 31601247]; N(alpha)-methyl-L-tryptophan [PMID 31054353]; aflatoxin B1 [PMID 19770486, 20106945, 22100608, 27153756]; benzo[a]pyrene [PMID 20106945, 22228805, 27901495, 32234424]; beta-naphthoflavone [PMID 32858204]; bisphenol A [PMID 28628672, 29275510]; cisplatin [PMID 27392435]; cyclosporin A [PMID 27989131]; dexamethasone [PMID 28628672]; dioxygen [PMID 26516004]; doxorubicin [PMID 29803840]; ethanol [PMID 23378141]; folic acid [PMID 23378141]; indometacin [PMID 28628672]; nickel atom [PMID 24768652, 25583101]; paracetamol [PMID 26690555, 33387578]; thapsigargin [PMID 22378314].